Kinetic measurements of one enzymatic reaction
Ovis aries: L-iditol 2-dehydrogenase (EC 1.1.1.14), SORD (P07846). Source: Substrate specificity of sheep liver sorbitol dehydrogenase (PMID 9461546).
  forward direction; tissue liver; pH 7.4, 23.5 °C; kcat/Km(D-glycero-L-gulo-Heptitol) 1.1e+04 M^-1 s^-1, concentration(NAD+) 0.001 M, concentration(D-glycero-L-gulo-Heptitol) 0.004 to 0.1 M, kcat 0.21 s^-1, Km(D-glycero-L-gulo-Heptitol) 0.02 M
  forward direction; tissue liver; pH 9.9, 23.5 °C; concentration(NAD+) 0.001 M, kcat/Km(D-glycero-L-gulo-Heptitol) 2.5e+04 M^-1 s^-1, concentration(D-glycero-L-gulo-Heptitol) 0.0114 to 0.285 M, kcat 1.4 s^-1, Km(D-glycero-L-gulo-Heptitol) 0.057 M

Reaction: NAD+ + D-glycero-L-gulo-Heptitol <-> NADH + H+ + D-ido-2-Heptulose (SABIO-RK)